Glyoxylate cycle in Cucumis sativus (Cucumber)

Class: Carbohydrate metabolism

Sub-pathway: (S)-malate from isocitrate
Step 1 of 2: Isocitrate lyase, UniProt P49296, EC 4.1.3.1
  D-threo-isocitrate = glyoxylate + succinate [RHEA:13245]
  Cofactors: Mg(2+)
  Location: Glyoxysome
  Evidence for the pathway: by similarity
Step 2 of 2: Malate synthase, glyoxysomal, UniProt P08216, EC 2.3.3.9
  glyoxylate + acetyl-CoA + H2O = (S)-malate + CoA + H(+) [RHEA:18181]
  Cofactors: Mg(2+)
  Location: Glyoxysome
